L-Arginine:Glycine Amidinotransferase Deficiency
Source: PathBank, through Pathway Commons. Organism: Homo sapiens.
The pairs below are inferred automatically from reactions and complexes. Any citations are for those, not for the pair itself.

Relations between its molecules:
- ALDH4A1 catalyses a step that precedes the step catalysed by CPS1, GLUD1, PRODH; OAT [PMID 454616, 1737786, 2088925, 3944130, 6819292, 8621661 and 3 more].
- ARG1 catalyses a step that precedes the step catalysed by SLC25A15 [PMID 1008818, 2241902, 2515788, 7649538, 10369256, 12807890 and 3 more].
- ASL catalyses a step that precedes the step catalysed by ARG1 [PMID 1008818, 2241902, 2263616, 2515788, 3463959, 6784763 and 5 more]; RARS1 [PMID 2263616, 6784763, 9256435, 16055448]; RARS2 [PMID 6784763].
- ASS1 catalyses a step that precedes the step catalysed by ASL [PMID 518841, 2263616, 6766737, 6784763, 9256435, 17496144 and 3 more]; EPRS1.
- CPS1 catalyses a step that precedes the step catalysed by OTC [PMID 893420, 3782067, 6249820, 6372096, 7248316, 10347186 and 3 more].
- Each of EGLN1, EGLN2, EGLN3, P4HA3 catalyses a step that precedes the step catalysed by PYCR2.
- GAMT catalyses a step that precedes the step catalysed by CKB [PMID 2001229, 2324105, 2883200, 2914937, 3034271, 4524644 and 7 more].
- GATM catalyses a step that precedes the step catalysed by OAT [PMID 3800397, 6819292]; OTC [PMID 893420, 3782067, 3800397]; RARS1, RARS2.
- GLUD1 catalyses a step that precedes the step catalysed by ALDH4A1, CPS1; OAT [PMID 429360, 1737786, 6819292, 9514741, 11903050, 12054821].
- GOT1 catalyses a step that precedes the step catalysed by EGLN1, EGLN2, EGLN3, P4HA3.
- OAT catalyses a step that precedes the step catalysed by ALDH4A1 [PMID 454616, 2088925, 3944130, 6819292, 8621661, 9514741 and 2 more]; GATM; GLUD1 [PMID 429360, 1737786, 6819292, 9514741, 11903050, 12054821]; OTC [PMID 1737786, 6372096, 6819292, 9514741, 11237854, 12538786].
- OTC catalyses a step that precedes the step catalysed by SLC25A15 [PMID 6372096, 10369256, 11237854, 12538786, 12807890, 12948741 and 1 more].
- PRODH catalyses a step that precedes the step catalysed by ALDH4A1 [PMID 8621661, 9700195, 10192398].
- Each of RARS1, RARS2 catalyses a step that precedes the step catalysed by EPRS1.
- SLC25A15 catalyses a step that precedes the step catalysed by ASS1 [PMID 518841, 10369256, 12807890, 12948741, 17496144, 18263583 and 2 more]; GATM [PMID 8547310, 14598172]; OAT [PMID 9514741, 14598172]; OTC [PMID 6372096, 10369256, 11237854, 12538786, 12807890, 12948741 and 1 more].
- Each of 1-pyrroline-5-carboxylic acid, 1-pyrroline-3-hydroxy-5-carboxylic acid is consumed under control of ALDH4A1, PRODH.
- water is consumed under control of ALDH4A1, CPS1, GLUD1.
- S-adenosyl-L-methionine is consumed under control of GAMT [PMID 2001229].
- ATP is consumed under control of CPS1, RARS1, RARS2.
- glycine is consumed under control of GATM [PMID 8547310].
- (N(omega)-L-arginino)succinic acid is consumed under control of ASL.
- L-ornithine is consumed under control of GATM, OAT, OTC.
- NAD(+) is consumed under control of ALDH4A1, GLUD1.
- L-glutamic acid is consumed under control of ALDH4A1, GLUD1, OAT.
- Each of ammonia, carbon dioxide is consumed under control of CPS1.
- D-proline is consumed under control of DAO [PMID 16141519].
- 4-hydroxy-L-glutamate(2-) is consumed under control of ALDH4A1, GOT1, PRODH.
- guanidinoacetic acid is consumed under control of GAMT [PMID 2001229, 8651275]; GATM [PMID 8547310].
- Each of L-citrulline, L-aspartic acid is consumed under control of ASS1.
- L-arginine is consumed under control of ARG1, GATM, NOS1, RARS1, RARS2.
- NADH is consumed under control of ALDH4A1.
- creatine is consumed under control of CKB [PMID 2883200, 3034271].
- L-proline is consumed under control of EGLN1, EGLN2, EGLN3, EPRS1, P4HA3, PYCR2; PRODH [PMID 10192398].
- L-glutamic 5-semialdehyde is consumed under control of ALDH4A1; OAT [PMID 9514741].
- carbamoyl phosphate is consumed under control of OTC.
- trans-4-hydroxy-L-proline is consumed under control of DAO, PRODH, PYCR2.
- L-4-hydroxyglutamic semialdehyde is consumed under control of PRODH.
- oxaloacetic acid is consumed under control of GOT1.
- 2-oxoglutaric acid is consumed under control of EGLN1, EGLN2, EGLN3, OAT, P4HA3.
- 1-pyrroline-5-carboxylic acid is used to produce L-glutamic 5-semialdehyde, L-glutamic acid, L-proline, NADH.
- water is used to produce 2-oxoglutaric acid, ADP, L-glutamic acid, NADH, ammonia, carbamoyl phosphate, phosphoric acid.
- S-adenosyl-L-methionine is used to produce S-adenosyl-L-homocysteine [PMID 1528988, 1594447, 1847521, 1965190, 2001229, 2403362 and 29 more]; creatine [PMID 2001229].
- ATP is used to produce ADP, adenosine 5'-monophosphate, carbamoyl phosphate, diphosphate(4-), phosphoric acid.
- glycine is used to produce L-ornithine; guanidinoacetic acid [PMID 8547310].
- (N(omega)-L-arginino)succinic acid is used to produce L-arginine, fumaric acid.
- L-ornithine is used to produce L-arginine, L-citrulline, L-glutamic 5-semialdehyde, L-glutamic acid, glycine.
- NAD(+) is used to produce 2-oxoglutaric acid, L-glutamic acid, NADH, ammonia.
- L-glutamic acid is used to produce 1-pyrroline-5-carboxylic acid, 2-oxoglutaric acid, L-ornithine, NAD(+), NADH, ammonia, water.
- Each of ammonia, carbon dioxide is used to produce ADP, carbamoyl phosphate, phosphoric acid.
- D-proline is used to produce 1-pyrroline-2-carboxylic acid, ammonia; hydrogen peroxide [PMID 16141519].
- 4-hydroxy-L-glutamate(2-) is used to produce 4-hydroxy-2-oxoglutaric acid, L-4-hydroxyglutamic semialdehyde, L-aspartic acid.
- guanidinoacetic acid is used to produce glycine [PMID 8547310]; L-arginine; S-adenosyl-L-homocysteine, creatine [PMID 2001229].
- Each of L-citrulline, L-aspartic acid is used to produce (N(omega)-L-arginino)succinic acid, adenosine 5'-monophosphate.
- L-arginine is used to produce L-ornithine, N(5)-[(hydroxyamino)(imino)methyl]-L-ornithine, adenosine 5'-monophosphate, diphosphate(4-), guanidinoacetic acid, urea; nitric oxide [PMID 10376602, 10376603, 10908731, 11029009, 11029403, 11044445 and 13 more].
- NADH is used to produce 1-pyrroline-5-carboxylic acid, NAD(+), water.
- creatine is used to produce N-phosphocreatine.
- L-proline is used to produce 1-pyrroline-5-carboxylic acid, D-proline, succinic acid; adenosine 5'-monophosphate [PMID 911815, 1874447, 1998498, 2176490, 2785919, 3170595 and 23 more]; trans-4-hydroxy-L-proline [PMID 2543975, 3034602, 12714038].
- L-glutamic 5-semialdehyde is used to produce 1-pyrroline-5-carboxylic acid, 2-oxoglutaric acid, L-glutamic acid, L-ornithine.
- carbamoyl phosphate is used to produce L-citrulline.
- trans-4-hydroxy-L-proline is used to produce 1-pyrroline-3-hydroxy-5-carboxylic acid, 4-hydroxy-1-pyrroline-2-carboxylic acid, ammonia, hydrogen peroxide.
- 1-pyrroline-3-hydroxy-5-carboxylic acid is used to produce 4-hydroxy-L-glutamate(2-), L-4-hydroxyglutamic semialdehyde, trans-4-hydroxy-L-proline.
- L-4-hydroxyglutamic semialdehyde is used to produce 1-pyrroline-3-hydroxy-5-carboxylic acid, 4-hydroxy-L-glutamate(2-).
- oxaloacetic acid is used to produce 4-hydroxy-2-oxoglutaric acid, L-aspartic acid.
- 2-oxoglutaric acid is used to produce L-glutamic 5-semialdehyde, L-glutamic acid, succinic acid, trans-4-hydroxy-L-proline.
- ALDH4A1 controls production of 1-pyrroline-5-carboxylic acid, 4-hydroxy-L-glutamate(2-), L-glutamic acid, NAD(+), NADH, water; L-4-hydroxyglutamic semialdehyde [PMID 15849464].
- ARG1 controls production of L-ornithine; urea [PMID 1008818, 2241902, 2515788, 7649538, 16141327].
- ASL controls production of L-arginine, fumaric acid.
- ASS1 controls production of (N(omega)-L-arginino)succinic acid, adenosine 5'-monophosphate.
- CKB controls production of N-phosphocreatine.
- CPS1 controls production of ADP, carbamoyl phosphate, phosphoric acid.
- DAO controls production of 1-pyrroline-2-carboxylic acid, 4-hydroxy-1-pyrroline-2-carboxylic acid, ammonia; hydrogen peroxide [PMID 8103425, 9153402, 16141519, 16616139, 17088322].
- Each of EGLN1, EGLN2, EGLN3, P4HA3 controls production of succinic acid, trans-4-hydroxy-L-proline.
- EPRS1 controls production of adenosine 5'-monophosphate.
- GAMT controls production of S-adenosyl-L-homocysteine, creatine [PMID 2001229].
- GATM controls production of glycine [PMID 8547310]; L-arginine, L-ornithine; guanidinoacetic acid [PMID 8547310, 9148748, 9218780, 11555793].
- GLUD1 controls production of 2-oxoglutaric acid, NADH, ammonia.
- GOT1 controls production of 4-hydroxy-2-oxoglutaric acid, L-aspartic acid.
- NOS1 controls production of nitric oxide [PMID 7526779, 8782602, 8879752, 9173876, 10206825, 10956627 and 8 more]; N(5)-[(hydroxyamino)(imino)methyl]-L-ornithine.
- OAT controls production of 2-oxoglutaric acid, L-glutamic acid, L-ornithine; L-glutamic 5-semialdehyde [PMID 9514741].
- OTC controls production of L-citrulline [PMID 6372096, 12538786].
- PRODH controls production of 1-pyrroline-3-hydroxy-5-carboxylic acid, 1-pyrroline-5-carboxylic acid, 4-hydroxy-L-glutamate(2-), L-4-hydroxyglutamic semialdehyde, L-proline, trans-4-hydroxy-L-proline.
- PYCR2 controls production of 1-pyrroline-3-hydroxy-5-carboxylic acid, 1-pyrroline-5-carboxylic acid.
- Each of RARS1, RARS2 controls production of adenosine 5'-monophosphate, diphosphate(4-).
- 1-pyrroline-5-carboxylic acid reacts with NAD(+), water.
- water reacts with ATP, L-glutamic acid, NAD(+), ammonia; carbon dioxide [PMID 7011879, 7574487, 7672338, 10677517, 10938543, 11101628 and 10 more].
- S-adenosyl-L-methionine reacts with guanidinoacetic acid [PMID 2001229].
- ATP reacts with L-arginine, ammonia, carbon dioxide.
- glycine reacts with L-arginine.
- L-ornithine reacts with 2-oxoglutaric acid, carbamoyl phosphate, guanidinoacetic acid.
- NAD(+) reacts with L-glutamic acid.
- L-glutamic acid reacts with L-glutamic 5-semialdehyde, NADH.
- ammonia reacts with carbon dioxide.
- 4-hydroxy-L-glutamate(2-) reacts with oxaloacetic acid.
- L-citrulline reacts with L-aspartic acid.
- L-proline reacts with 2-oxoglutaric acid.
- SLC25A15 controls transport of the chemical L-ornithine; L-citrulline [PMID 14598172].

Genes (24): ALDH4A1, ARG1, ASL, ASS1, CKB, CPS1, DAO, EGLN1, EGLN2, EGLN3, EPRS1, GAMT, GATM, GLUD1, GOT1, NOS1, OAT, OTC, P4HA3, PRODH, PYCR2, RARS1, RARS2, SLC25A15
Small molecules (42): (N(omega)-L-arginino)succinic acid; 1-pyrroline-2-carboxylic acid; 1-pyrroline-3-hydroxy-5-carboxylic acid; 1-pyrroline-5-carboxylic acid; 2-oxoglutaric acid; 4-hydroxy-1-pyrroline-2-carboxylic acid; 4-hydroxy-2-oxoglutaric acid; 4-hydroxy-L-glutamate(2-); ADP; ATP; D-proline; L-4-hydroxyglutamic semialdehyde; L-arginine; L-aspartic acid; L-citrulline; L-glutamic 5-semialdehyde; L-glutamic acid; L-ornithine; L-proline; N(5)-[(hydroxyamino)(imino)methyl]-L-ornithine; N-phosphocreatine; NAD(+); NADH; S-adenosyl-L-homocysteine; S-adenosyl-L-methionine; adenosine 5'-monophosphate; ammonia; carbamoyl phosphate; carbon dioxide; creatine; diphosphate(4-); fumaric acid; glycine; guanidinoacetic acid; hydrogen peroxide; nitric oxide; oxaloacetic acid; phosphoric acid; succinic acid; trans-4-hydroxy-L-proline; urea; water